hsa-miR-23a-5p
Homo sapiens, miRTarBase

Content: experimentally tested microRNA to target interactions; genes are those of the organism named

Repressed targets with strong evidence (7):
- APAF1 (apoptotic peptidase activating factor 1): Luciferase reporter assay, qRT-PCR, Western blot; PMID 26171041
- GJA1 (gap junction protein alpha 1): Luciferase reporter assay, Western blot, miRNA-masking antisense ODN (miR-Mask) assay; PMID 25798059
- HSPA1B (heat shock protein family A (Hsp70) member 1B): Luciferase reporter assay, Western blotting, qRT-PCR (site UGUAGGCAUGGUU); PMID 33206547
- IGF2 (insulin like growth factor 2): Luciferase reporter assay, Western blotting, Immunohistochemistry (IHC), qRT-PCR; PMID 32323783
- LAMP1 (lysosome associated membrane protein 1): Luciferase reporter assay, qRT-PCR, Western blot; PMID 27141372
- TGFB2 (transforming growth factor beta 2): Luciferase reporter assay; PMID 27388239
- TLR2 (toll like receptor 2): Luciferase reporter assay, qRT-PCR, Western blot; PMID 28327409

Weak evidence from CLASH, PMID 23622248 (1):
ATF1

Weak evidence from HITS-CLIP, PMID 19536157 (11):
- HSD11B1L (hydroxysteroid 11-beta dehydrogenase 1 like)
- NIPAL2 (NIPA like domain containing 2)
- PIAS2 (protein inhibitor of activated STAT 2)
- MSH3 (mutS homolog 3)
- CAMK2N2 (calcium/calmodulin dependent protein kinase II inhibitor 2)
- DSTYK (dual serine/threonine and tyrosine protein kinase)
- CYP20A1 (cytochrome P450 family 20 subfamily A member 1)
- CDT1 (chromatin licensing and DNA replication factor 1)
- TRUB2 (TruB pseudouridine synthase family member 2)
- WDR37 (WD repeat domain 37)
- POLR2E (RNA polymerase II, I and III subunit E)

Weak evidence from HITS-CLIP, PMID 23313552 (13):
SAR1A, C20orf144, FAM151B, MOG, ANGPTL3, FITM2, ZBTB8B, CNDP1, TMEM248, MTO1, NCKAP1, CFAP107, PSMB9

Weak evidence from HITS-CLIP, PMID 23824327 (81):
- ABHD2 (abhydrolase domain containing 2, acylglycerol lipase)
- ADAT1 (adenosine deaminase tRNA specific 1)
- ADK (adenosine kinase)
- AGO3 (argonaute RISC catalytic component 3)
- AGTPBP1 (ATP/GTP binding carboxypeptidase 1)
- ALDH5A1 (aldehyde dehydrogenase 5 family member A1)
- ALG9 (ALG9 alpha-1,2-mannosyltransferase)
- ANKS4B (ankyrin repeat and sterile alpha motif domain containing 4B)
- APTX (aprataxin)
- ARL10 (ARF like GTPase 10)
- AS3MT (arsenite methyltransferase)
- BMPR1A (bone morphogenetic protein receptor type 1A)
- C17orf75 (chromosome 17 open reading frame 75)
- C6orf132 (chromosome 6 open reading frame 132)
- CABP4 (calcium binding protein 4)
- CAVIN4 (caveolae associated protein 4)
- CSNK1E (casein kinase 1 epsilon)
- DHTKD1 (dehydrogenase E1 and transketolase domain containing 1)
- E2F2 (E2F transcription factor 2)
- FAM227A (family with sequence similarity 227 member A)
- FAM229B (family with sequence similarity 229 member B)
- FBXO47 (F-box protein 47)
- FKBP5 (FKBP prolyl isomerase 5)
- FOXO3 (forkhead box O3)
- GDE1 (glycerophosphodiester phosphodiesterase 1)
- GGPS1 (geranylgeranyl diphosphate synthase 1)
- GJD3 (gap junction protein delta 3)
- GSR (glutathione-disulfide reductase)
- HES2 (hes family bHLH transcription factor 2)
- HM13 (histocompatibility minor 13)
- HPSE (heparanase)
- IKZF3 (IKAROS family zinc finger 3)
- LACTB (lactamase beta)
- LINC00632 (long independently transcribed non-coding RNA 632)
- LYRM7 (LYR motif containing 7)
- MED28 (mediator complex subunit 28)
- MED7 (mediator complex subunit 7)
- METTL14 (methyltransferase 14, N6-adenosine-methyltransferase non-catalytic subunit)
- MRE11 (MRE11 double strand break repair nuclease)
- MSANTD3 (Myb/SANT DNA binding domain containing 3)
- NAV2 (neuron navigator 2)
- NEK9 (NIMA related kinase 9)
- NFKBID (NFKB inhibitor delta)
- NT5C2 (5'-nucleotidase, cytosolic II)
- NUP93 (nucleoporin 93)
- OCIAD2 (OCIA domain containing 2)
- OGFOD1 (2-oxoglutarate and iron dependent oxygenase domain containing 1)
- PGBD4 (piggyBac transposable element derived 4)
- PNPLA3 (patatin like domain 3, 1-acylglycerol-3-phosphate O-acyltransferase)
- POC1A (POC1 centriolar protein A)
- PRR11 (proline rich 11)
- PURB (purine rich element binding protein B)
- QTMAN (queuosine-tRNA mannosyltransferase)
- RELCH (RAB11 binding and LisH domain, coiled-coil and HEAT repeat containing)
- SCRG1 (stimulator of chondrogenesis 1)
- SERPING1 (serpin family G member 1)
- SHROOM4 (shroom family member 4)
- SIRAL2 (SIR2 antiphage like 2)
- SLC10A6 (solute carrier family 10 member 6)
- SLC1A5 (solute carrier family 1 member 5)
- SLC22A3 (solute carrier family 22 member 3)
- SLC4A4 (solute carrier family 4 member 4)
- SMAGP (small cell adhesion glycoprotein)
- SMIM15 (small integral membrane protein 15)
- SNRPD1 (small nuclear ribonucleoprotein D1 polypeptide)
- SP2 (Sp2 transcription factor)
- SSBP2 (single stranded DNA binding protein 2)
- SSR1 (signal sequence receptor subunit 1)
- SVOP (SV2 related protein)
- SYK (spleen associated tyrosine kinase)
- TIMELESS (timeless circadian regulator)
- TRIM65 (tripartite motif containing 65)
- TRPM7 (transient receptor potential cation channel subfamily M member 7)
- TUBD1 (tubulin delta 1)
- UGGT1 (UDP-glucose glycoprotein glucosyltransferase 1)
- USP49 (ubiquitin specific peptidase 49)
- VTA1 (vesicle trafficking 1)
- XRCC2 (X-ray repair cross complementing 2)
- ZNF333 (zinc finger protein 333)
- ZNF347 (zinc finger protein 347)
- ZSCAN2 (zinc finger and SCAN domain containing 2)

Weak evidence from HITS-CLIP, PMID 24906430 (1):
LIMS1

Weak evidence from HITS-CLIP, PMID 27418678 (3):
- HAUS3 (HAUS augmin like complex subunit 3)
- CCDC69 (coiled-coil domain containing 69)
- TSPAN14 (tetraspanin 14)

Weak evidence from PAR-CLIP, PMID 20371350 (3):
H1-6, SKI, SLC35G1

Weak evidence from PAR-CLIP, PMID 21572407 (7):
ZBTB24 RGS17 LCOR DNAJC28 CNKSR3 SAMD5 C19orf47

Weak evidence from PAR-CLIP, PMID 22012620 (1):
- GPATCH2L (G-patch domain containing 2 like)

Weak evidence from PAR-CLIP, PMID 23446348 (2):
CHAF1B, H2BC26

Weak evidence from PAR-CLIP, PMID 23592263 (5):
CHD4, WNT7B, HDGF, PPM1L, CTNS

Weak evidence from PAR-CLIP, PMID 24398324 (1):
- ZNF385A (zinc finger protein 385A)

Weak evidence from PAR-CLIP, PMID 26701625 (7):
- AMBRA1 (autophagy and beclin 1 regulator 1)
- DDR1 (discoidin domain receptor tyrosine kinase 1)
- FZR1 (fizzy and cell division cycle 20 related 1)
- IFFO2 (intermediate filament family orphan 2)
- MIDN (midnolin)
- SBK1 (SH3 domain binding kinase 1)
- ZBTB46 (zinc finger and BTB domain containing 46)

Weak evidence from PAR-CLIP, PMID 27292025 (14):
AGO4, AOPEP, CFAP68, CLDN16, GJC1, KDSR, LMAN2L, PEX26, RAB5C, RABGAP1L, RFC2, SEC22A, TXK, ZFP14
